# mes1

Organism: Schizosaccharomyces pombe
Source: Gene Ontology annotations (PomBase)

Repressed targets (2):
- mfr1 (SPBC1198.12), ubiquitin ligase Mfr1: target of ubiquitin ligase inhibitor activity, experiment, during or as part of meiosis I cell cycle phase, PMID 21389117
- slp1 (SPAC821.08c), ubiquitin ligase Slp1: target of ubiquitin ligase inhibitor activity, experiment, PMID 21389117

Regulator gene: SPAC5D6.08c, protein Mes1
